EC 4.2.3.52: (4S)-beta-phellandrene synthase (geranyl-diphosphate-cyclizing)

Reaction catalysed:
- (2E)-geranyl diphosphate = (-)-beta-phellandrene + diphosphate
Other names: (-)-(4S)-beta-phellandrene synthase; (-)-beta-phellandrene synthase
Comments:
- Mg(2+) is not effective.
- Some (-)-alpha-phellandrene is also formed.
- The reaction involves a 1,3-hydride shift.
- Formerly EC 4.2.3.n5.
Class: Lyases (EC 4.-.-.-) > Carbon-oxygen lyases (EC 4.2.-.-) > Acting on phosphates (EC 4.2.3.-)
Rhea reactions: (2E)-geranyl diphosphate = (-)-beta-phellandrene + diphosphate (RHEA:25492)
Cofactors recorded on its proteins: Mg(2+) (9), Mn(2+) (9), K(+) (1)
Pathways recorded on its proteins:
- Terpene metabolism; oleoresin biosynthesis (9)
- Secondary metabolite biosynthesis; terpenoid biosynthesis (4)

Swiss-Prot proteins (9 in 4 organisms):
- Abies grandis (Grand fir) (Pinus grandis): ag8 (Q9M7D1)
- Picea sitchensis (Sitka spruce) (Pinus sitchensis): TPS-Phel-1 (F2XFA4), TPS-Phel-2 (C0PTH8), TPS-Phel-3 (F2XFA5), TPS-Phel-4 (F2XFA1)
- Pinus banksiana (Jack pine) (Pinus divaricata): TPS-(-)Bphell1 (R9QMW7), TPS-(-)A/Bpin1 (R9QMW1)
- Pinus contorta (Shore pine) (Lodgepole pine): TPS-(-)Bphell1 (R9QMR4), TPS-(-)Bphell2 (R9QMW3)
